Organism: Homo sapiens
Location: Cell membrane; Multi-pass membrane protein
General function: Involved in ion channel activity
Specific function: Voltage-gated chloride channel. Chloride channels have several functions including the regulation of cell volume; membrane potential stabilization, signal transduction and transepithelial transport. May be important in urinary concentrating mechanisms
Domains: CBS (PF00571), Voltage_CLC (PF00654)

## Associated metabolites
Chloride ion; Magnesium

## Gene Ontology
Component: membrane; cell part
Function: transmembrane transporter activity; transporter activity; ion channel activity; substrate-specific transmembrane transporter activity; ion transmembrane transporter activity; voltage-gated chloride channel activity; chloride channel activity; anion channel activity
Process: transmembrane transport; chloride transport; inorganic anion transport; anion transport; ion transport; transport; establishment of localization

## References
PMID 16710414, PMID 11734858, PMID 8041726, PMID 18310267, PMID 15044642, PMID 8544406, PMID 9326936

Protein: Chloride channel protein ClC-Kb (gene CLCNKB, UniProt P51801, HMDBP08183, locus 1p36); also called Chloride channel Kb, ClC-K2